EC 1.14.13.M81 (BRENDA)
MetaCyc pathways: ubiquinol-10 biosynthesis (late decarboxylation); ubiquinol-7 biosynthesis (late decarboxylation); ubiquinol-8 biosynthesis (late decarboxylation); ubiquinol-9 biosynthesis (late decarboxylation)